PathWhiz transport with no transporter recorded (Bos taurus)

PE(16:1(9Z)/18:1(11Z)): Endoplasmic Reticulum Membrane <=> Mitochondrial Inner Membrane
PS(16:1(9Z)/18:1(9Z)): Endoplasmic Reticulum Membrane => Mitochondrial Inner Membrane
PE(16:1(9Z)/18:1(9Z)): Endoplasmic Reticulum Membrane <=> Mitochondrial Inner Membrane
PS(16:1(9Z)/18:2(9Z,12Z)): Endoplasmic Reticulum Membrane => Mitochondrial Inner Membrane
PE(16:1(9Z)/18:2(9Z,12Z)): Endoplasmic Reticulum Membrane <=> Mitochondrial Inner Membrane
PS(16:1(9Z)/18:3(6Z,9Z,12Z)): Endoplasmic Reticulum Membrane => Mitochondrial Inner Membrane
PE(16:1(9Z)/18:3(6Z,9Z,12Z)): Endoplasmic Reticulum Membrane <=> Mitochondrial Inner Membrane
PS(16:1(9Z)/18:3(9Z,12Z,15Z)): Endoplasmic Reticulum Membrane => Mitochondrial Inner Membrane
PE(16:1(9Z)/18:3(9Z,12Z,15Z)): Endoplasmic Reticulum Membrane <=> Mitochondrial Inner Membrane
PS(16:1(9Z)/18:4(6Z,9Z,12Z,15Z)): Endoplasmic Reticulum Membrane => Mitochondrial Inner Membrane
PE(16:1(9Z)/18:4(6Z,9Z,12Z,15Z)): Endoplasmic Reticulum Membrane <=> Mitochondrial Inner Membrane
PS(16:1(9Z)/20:0): Endoplasmic Reticulum Membrane => Mitochondrial Inner Membrane
PE(16:1(9Z)/20:0): Endoplasmic Reticulum Membrane <=> Mitochondrial Inner Membrane
PS(16:1(9Z)/20:1(11Z)): Endoplasmic Reticulum Membrane => Mitochondrial Inner Membrane
PE(16:1(9Z)/20:1(11Z)): Endoplasmic Reticulum Membrane <=> Mitochondrial Inner Membrane
PS(16:1(9Z)/20:2(11Z,14Z)): Endoplasmic Reticulum Membrane => Mitochondrial Inner Membrane
PE(16:1(9Z)/20:2(11Z,14Z)): Endoplasmic Reticulum Membrane <=> Mitochondrial Inner Membrane
PS(16:1(9Z)/20:3(5Z,8Z,11Z)): Endoplasmic Reticulum Membrane => Mitochondrial Inner Membrane
PE(16:1(9Z)/20:3(5Z,8Z,11Z)): Endoplasmic Reticulum Membrane <=> Mitochondrial Inner Membrane
PS(16:1(9Z)/20:3(8Z,11Z,14Z)): Endoplasmic Reticulum Membrane => Mitochondrial Inner Membrane
PE(16:1(9Z)/20:3(8Z,11Z,14Z)): Endoplasmic Reticulum Membrane <=> Mitochondrial Inner Membrane
PS(16:1(9Z)/20:4(5Z,8Z,11Z,14Z)): Endoplasmic Reticulum Membrane => Mitochondrial Inner Membrane
PE(16:1(9Z)/20:4(5Z,8Z,11Z,14Z)): Endoplasmic Reticulum Membrane <=> Mitochondrial Inner Membrane
PS(16:1(9Z)/20:4(8Z,11Z,14Z,17Z)): Endoplasmic Reticulum Membrane => Mitochondrial Inner Membrane
PE(16:1(9Z)/20:4(8Z,11Z,14Z,17Z)): Endoplasmic Reticulum Membrane <=> Mitochondrial Inner Membrane
PS(16:1(9Z)/20:5(5Z,8Z,11Z,14Z,17Z)): Endoplasmic Reticulum Membrane => Mitochondrial Inner Membrane
PE(16:1(9Z)/20:5(5Z,8Z,11Z,14Z,17Z)): Endoplasmic Reticulum Membrane <=> Mitochondrial Inner Membrane
PS(16:1(9Z)/22:0): Endoplasmic Reticulum Membrane => Mitochondrial Inner Membrane
PE(16:1(9Z)/22:0): Endoplasmic Reticulum Membrane <=> Mitochondrial Inner Membrane
PS(16:1(9Z)/22:1(13Z)): Endoplasmic Reticulum Membrane => Mitochondrial Inner Membrane
PE(16:1(9Z)/22:1(13Z)): Endoplasmic Reticulum Membrane <=> Mitochondrial Inner Membrane
PS(16:1(9Z)/22:2(13Z,16Z)): Endoplasmic Reticulum Membrane => Mitochondrial Inner Membrane
PE(16:1(9Z)/22:2(13Z,16Z)): Endoplasmic Reticulum Membrane <=> Mitochondrial Inner Membrane
PS(16:1(9Z)/22:4(7Z,10Z,13Z,16Z)): Endoplasmic Reticulum Membrane => Mitochondrial Inner Membrane
PE(16:1(9Z)/22:4(7Z,10Z,13Z,16Z)): Endoplasmic Reticulum Membrane <=> Mitochondrial Inner Membrane
PS(16:1(9Z)/22:5(4Z,7Z,10Z,13Z,16Z)): Endoplasmic Reticulum Membrane => Mitochondrial Inner Membrane
PE(16:1(9Z)/22:5(4Z,7Z,10Z,13Z,16Z)): Endoplasmic Reticulum Membrane <=> Mitochondrial Inner Membrane
PS(16:1(9Z)/22:5(7Z,10Z,13Z,16Z,19Z)): Endoplasmic Reticulum Membrane => Mitochondrial Inner Membrane
PE(16:1(9Z)/22:5(7Z,10Z,13Z,16Z,19Z)): Endoplasmic Reticulum Membrane <=> Mitochondrial Inner Membrane
PS(16:1(9Z)/22:6(4Z,7Z,10Z,13Z,16Z,19Z)): Endoplasmic Reticulum Membrane => Mitochondrial Inner Membrane
PE(16:1(9Z)/22:6(4Z,7Z,10Z,13Z,16Z,19Z)): Endoplasmic Reticulum Membrane <=> Mitochondrial Inner Membrane
PS(16:1(9Z)/24:0): Endoplasmic Reticulum Membrane => Mitochondrial Inner Membrane
PE(16:1(9Z)/24:0): Endoplasmic Reticulum Membrane <=> Mitochondrial Inner Membrane
PS(16:1(9Z)/24:1(15Z)): Endoplasmic Reticulum Membrane => Mitochondrial Inner Membrane
PE(16:1(9Z)/24:1(15Z)): Endoplasmic Reticulum Membrane <=> Mitochondrial Inner Membrane
PS(18:0/18:0): Endoplasmic Reticulum Membrane => Mitochondrial Inner Membrane
PE(18:0/18:0): Endoplasmic Reticulum Membrane <=> Mitochondrial Inner Membrane
PS(18:0/18:1(11Z)): Endoplasmic Reticulum Membrane => Mitochondrial Inner Membrane
PE(18:0/18:1(11Z)): Endoplasmic Reticulum Membrane <=> Mitochondrial Inner Membrane
PS(18:0/18:1(9Z)): Endoplasmic Reticulum Membrane => Mitochondrial Inner Membrane
PE(18:0/18:1(9Z)): Endoplasmic Reticulum Membrane <=> Mitochondrial Inner Membrane
PS(18:0/18:2(9Z,12Z)): Endoplasmic Reticulum Membrane => Mitochondrial Inner Membrane
PE(18:0/18:2(9Z,12Z)): Endoplasmic Reticulum Membrane <=> Mitochondrial Inner Membrane
PS(18:0/18:3(6Z,9Z,12Z)): Endoplasmic Reticulum Membrane => Mitochondrial Inner Membrane
PE(18:0/18:3(6Z,9Z,12Z)): Endoplasmic Reticulum Membrane <=> Mitochondrial Inner Membrane
PS(18:0/18:3(9Z,12Z,15Z)): Endoplasmic Reticulum Membrane => Mitochondrial Inner Membrane
PE(18:0/18:3(9Z,12Z,15Z)): Endoplasmic Reticulum Membrane <=> Mitochondrial Inner Membrane
PS(18:0/18:4(6Z,9Z,12Z,15Z)): Endoplasmic Reticulum Membrane => Mitochondrial Inner Membrane
PE(18:0/18:4(6Z,9Z,12Z,15Z)): Endoplasmic Reticulum Membrane <=> Mitochondrial Inner Membrane
PS(18:0/20:0): Endoplasmic Reticulum Membrane => Mitochondrial Inner Membrane
PE(18:0/20:0): Endoplasmic Reticulum Membrane <=> Mitochondrial Inner Membrane
PS(18:0/20:1(11Z)): Endoplasmic Reticulum Membrane => Mitochondrial Inner Membrane
PE(18:0/20:1(11Z)): Endoplasmic Reticulum Membrane <=> Mitochondrial Inner Membrane
PS(18:0/20:2(11Z,14Z)): Endoplasmic Reticulum Membrane => Mitochondrial Inner Membrane
PE(18:0/20:2(11Z,14Z)): Endoplasmic Reticulum Membrane <=> Mitochondrial Inner Membrane
PS(18:0/20:3(5Z,8Z,11Z)): Endoplasmic Reticulum Membrane => Mitochondrial Inner Membrane
PE(18:0/20:3(5Z,8Z,11Z)): Endoplasmic Reticulum Membrane <=> Mitochondrial Inner Membrane
PS(18:0/20:3(8Z,11Z,14Z)): Endoplasmic Reticulum Membrane => Mitochondrial Inner Membrane
PE(18:0/20:3(8Z,11Z,14Z)): Endoplasmic Reticulum Membrane <=> Mitochondrial Inner Membrane
PS(18:0/20:4(5Z,8Z,11Z,14Z)): Endoplasmic Reticulum Membrane => Mitochondrial Inner Membrane
PE(18:0/20:4(5Z,8Z,11Z,14Z)): Endoplasmic Reticulum Membrane <=> Mitochondrial Inner Membrane
PS(18:0/20:4(8Z,11Z,14Z,17Z)): Endoplasmic Reticulum Membrane => Mitochondrial Inner Membrane
PE(18:0/20:4(8Z,11Z,14Z,17Z)): Endoplasmic Reticulum Membrane <=> Mitochondrial Inner Membrane
PS(18:0/20:5(5Z,8Z,11Z,14Z,17Z)): Endoplasmic Reticulum Membrane => Mitochondrial Inner Membrane
PE(18:0/20:5(5Z,8Z,11Z,14Z,17Z)): Endoplasmic Reticulum Membrane <=> Mitochondrial Inner Membrane
PS(18:0/22:0): Endoplasmic Reticulum Membrane => Mitochondrial Inner Membrane
PE(18:0/22:0): Endoplasmic Reticulum Membrane <=> Mitochondrial Inner Membrane
PS(18:0/22:1(13Z)): Endoplasmic Reticulum Membrane => Mitochondrial Inner Membrane
PE(18:0/22:1(13Z)): Endoplasmic Reticulum Membrane <=> Mitochondrial Inner Membrane
PS(18:0/22:2(13Z,16Z)): Endoplasmic Reticulum Membrane => Mitochondrial Inner Membrane
PE(18:0/22:2(13Z,16Z)): Endoplasmic Reticulum Membrane <=> Mitochondrial Inner Membrane
PS(18:0/22:4(7Z,10Z,13Z,16Z)): Endoplasmic Reticulum Membrane => Mitochondrial Inner Membrane
PE(18:0/22:4(7Z,10Z,13Z,16Z)): Endoplasmic Reticulum Membrane <=> Mitochondrial Inner Membrane
PS(18:0/22:5(4Z,7Z,10Z,13Z,16Z)): Endoplasmic Reticulum Membrane => Mitochondrial Inner Membrane
PE(18:0/22:5(4Z,7Z,10Z,13Z,16Z)): Endoplasmic Reticulum Membrane <=> Mitochondrial Inner Membrane
PS(18:0/22:5(7Z,10Z,13Z,16Z,19Z)): Endoplasmic Reticulum Membrane => Mitochondrial Inner Membrane
PE(18:0/22:5(7Z,10Z,13Z,16Z,19Z)): Endoplasmic Reticulum Membrane <=> Mitochondrial Inner Membrane
PS(18:0/22:6(4Z,7Z,10Z,13Z,16Z,19Z)): Endoplasmic Reticulum Membrane => Mitochondrial Inner Membrane
PE(18:0/22:6(4Z,7Z,10Z,13Z,16Z,19Z)): Endoplasmic Reticulum Membrane <=> Mitochondrial Inner Membrane
PS(18:0/24:0): Endoplasmic Reticulum Membrane => Mitochondrial Inner Membrane
PE(18:0/24:0): Endoplasmic Reticulum Membrane <=> Mitochondrial Inner Membrane
PS(18:0/24:1(15Z)): Endoplasmic Reticulum Membrane => Mitochondrial Inner Membrane
PE(18:0/24:1(15Z)): Endoplasmic Reticulum Membrane <=> Mitochondrial Inner Membrane
PS(18:1(11Z)/18:1(11Z)): Endoplasmic Reticulum Membrane => Mitochondrial Inner Membrane
PE(18:1(11Z)/18:1(11Z)): Endoplasmic Reticulum Membrane <=> Mitochondrial Inner Membrane
PS(18:1(11Z)/18:1(9Z)): Endoplasmic Reticulum Membrane => Mitochondrial Inner Membrane
PE(18:1(11Z)/18:1(9Z)): Endoplasmic Reticulum Membrane <=> Mitochondrial Inner Membrane
PS(18:1(11Z)/18:2(9Z,12Z)): Endoplasmic Reticulum Membrane => Mitochondrial Inner Membrane